Jtb (MGI:MGI:1346082)
Organism: Mus musculus
Type: Gene Ontology causal activity model

Annotated activities:
- Jtb acts causally upstream of or within apoptotic mitochondrial changes [direct assay: PMID 17369841]